CO2 fixation into oxaloacetate (anaplerotic)

Organism: Arabidopsis thaliana
Source: AraCyc 15.0

Steps:
1. CO2 + H2O <=> hydrogencarbonate + H+ (EC 4.2.1.1; RXN0-5224)
   enzyme: carbonate dehydratase, encoded by CA1 (AT3G01500.2); evidence: computational
2. phosphoenolpyruvate + hydrogencarbonate => phosphate + oxaloacetate (EC 4.1.1.31; PEPCARBOX-RXN)
   enzyme: phosphoenolpyruvate carboxylase, encoded by PPC3 (AT3G14940.1); evidence: experimental, PMID 19605358, 17894783, 20202167
   enzyme: phosphoenolpyruvate carboxylase, encoded by AT3G42628.1, AT1G68750.1, AT2G42600.1; evidence: computational
   enzyme: phosphoenolpyruvate carboxylase, encoded by PPC1 (AT1G53310.1); evidence: computational, PMID 17894783

Genes (6): CA1, PPC3, AT3G42628, PPC4, PPC2, PPC1

Identifier: PWYQT-4429
Pathway class: CO2 Fixation
Evidence: experimental
References: PMID 16283377

Summary:
This anapleurotic pathway replenishes the intermediates of the TCA cycle II (plants and fungi). Whereas in the leaves of C4 and CAM plants, the phosphoenolpyruvate carboxylase catalyzes the primary fixation of atmospheric CO2, in most non-photosynthetic tissues and in the leaves of C3 plants, it is the major anapleurotic enzyme for the replenishement of intermediates of the TCA cycle via oxaloacetate. A number of genes have been identified in Arabidopsis thaliana that are predicted to encore phosphoenolpyruvate carboxylases [PMID 16283377]. However, to date, none of their gene products have been confirmed to catalyze the predicted activity.
